CueR regulon
Escherichia coli str. K-12 substr. MG1655, RegPrecise 3

Biological process: Copper resistance
Effector: Copper ion, (Cu+)
Regulator family: MerR
Regulator locus tag: b0487
Regulog: CueR - Enterobacteriales
Regulator type: Transcription factor
Regulation mode: activator (repressor)
Size: 2 genes in 2 operons
Method: comparative genomics reconstruction; positions are relative to the first gene's start codon

Regulated operons:
- copA. Site: ACCTTCCCCTTGCTGGAAGGT at -67 (score 6.6). Genes: copA (b0484): Copper-translocating P-type ATPase (EC 3.6.3.4).
- cueO. Site: ACCTTCCCGTAAGGGGAAGGA at -73 (score 6.4). Genes: cueO (b0123): Multicopper oxidase.
